# ABCC9
Class: transporter
Family: ABCC subfamily
Genes: human ABCC9; mouse Abcc9; rat Abcc9

Ligands:
compound 13b [PMID: 19101153] (allosteric modulator, positive; pEC50 6.2; human; Compound 13b is a channel opener.; PMID 19101153)